EC 2.7.7.7: DNA-directed DNA polymerase (BRENDA) (part 22 of 26)
Reaction: a 2'-deoxyribonucleoside 5'-triphosphate + DNAn = diphosphate + DNAn+1

Protein in Vaccinia virus: HeLa cells infected with [Weissbach 1981]; studied in [McDonald 1994, Magee 2009]
Natural substrates and products in Vaccinia virus: deoxynucleoside triphosphate + DNAn -> diphosphate + DNAn+1 [Weissbach 1981, McDonald 1994, Magee 2009]
Substrates and products in Vaccinia virus: deoxynucleoside triphosphate + DNAn -> diphosphate + DNAn+1 (beta-polymerase can copy a synthetic ribohomopolymer such as (A)n*(dT)12 as well as the corresponding deoxyribohomopolymer (dA)n*(dT)12 or activated DNA, alpha-polymerase utilizes the deoxyribohomopolymer (dA)n*dT12-18 eight times better than (A)n*dT12) [Weissbach 1981]
Metals and ions in Vaccinia virus: K+ [Weissbach 1981]; Mg2+ [Weissbach 1981]; Mn2+ [Weissbach 1981]
Inhibitors (-) in Vaccinia virus: aphidicolin [Weissbach 1981]; Dideoxynucleoside 5'-triphosphate [Weissbach 1981]; N-ethylmaleimide [Weissbach 1981]; NaCl (enzyme is inhibited 50% by 200 mM) [Weissbach 1981]; Phosphonoacetate [Weissbach 1981]; Salt [Weissbach 1981]
Specific activity in Vaccinia virus: 0.633 µmol/min/mg [Weissbach 1981]
Molecular weight in Vaccinia virus: 110000-150000 Da [Weissbach 1981]; 115000 Da [Weissbach 1981]
pH optimum in Vaccinia virus: 8-9 [Weissbach 1981]
Storage in Vaccinia virus: -20°C, stable for months [Weissbach 1981]
Names used in Vaccinia virus: DNA polymerase [Magee 2009]

Protein in Salasvirus phi29: studied in [Truniger 2002, Truniger 1998, Truniger 2004, Salas 2008]
Natural substrates and products in Salasvirus phi29: deoxynucleoside triphosphate + DNAn -> diphosphate + DNAn+1 [Truniger 2002, Truniger 1998]
Substrates and products in Salasvirus phi29: deoxynucleoside triphosphate + DNAn -> diphosphate + DNAn+1 (enzyme has two exonuclease 3'--5' degradative activities: an exonuclease activity and an inorganic diphosphate-dependent degradative activity) [Truniger 2002]; deoxynucleoside triphosphate + DNAn -> diphosphate + DNAn+1 (44kDa C-terminal fragment has no exonuclease activity, reduced efficiency with Mn2+ and reduced capacity to initiate terminal protein-primed DNA replication) [Truniger 1998]; deoxynucleoside triphosphate + DNAn -> diphosphate + DNAn+1 (Phi29 DNA polymerase belongs to the family B DNA polymerases able to start replication by protein-priming) [Truniger 2004]; deoxynucleoside triphosphate + DNAn -> diphosphate + DNAn+1 (phi29 DNA polymerase accomplishes sequential template-directed addition of dNMP units onto the 3'-OH group of a growing DNA chain, in addition phi29 DNApol catalyses 3'-5' exonucleolysis, that is, the release of dNMP units from the 3' end of a DNA strand) [Salas 2008]
Metals and ions in Salasvirus phi29: Mg2+ [Truniger 2002]; Mn2+ [Truniger 2002, Truniger 1998]
Function in Salasvirus phi29: physiological function (phi29 DNA polymerase is fully responsible for viral DNA replication) [Salas 2008]
Variants in Salasvirus phi29: I364Q (binds the substrate with less efficiency than wild-type enzyme) [Truniger 2002]; I364R (unable binding of the substrate to the enzyme) [Truniger 2002]; K371T (binds the substrate with the same efficiency as wild-type enzyme) [Truniger 2002]; K366T (mutant enzyme shows a wild-type like phenotype in DNA-primed polymerisation in the presence of DNA as template, in terminal protein-primed reactions as initiation and transition it is impaired, especially in the presence of the Phi29 DNA-binding protein, protein p6) [Truniger 2004]
Subunits in Salasvirus phi29: monomer (1 * 66000, gel filtration) [Salas 2008]
Molecular weight in Salasvirus phi29: 44000 Da (C-terminal fragment, SDS-PAGE) [Truniger 1998]; 66000 Da [Salas 2008]
Cloning in Salasvirus phi29: truncated enzyme [Truniger 1998]
Names used in Salasvirus phi29: phi29 DNA polymerase (phi29 DNApol is included in the B family (eukaryotic-type) of DNA-dependent DNA polymerases) [Salas 2008]; phi29 DNApol [Salas 2008]

Protein in Danio rerio: polb (Q6DRD3) [Ishido 2011]
Natural substrates and products in Danio rerio: deoxynucleoside triphosphate + DNAn -> diphosphate + DNAn+1 [Ishido 2011]
Substrates and products in Danio rerio: dTTP + DNAn -> diphosphate + DNAn+1 [Ishido 2011]
Metals and ions in Danio rerio: KCl (activates best at 10 mM) [Ishido 2011]; Mg2+ (activates, Mn2+ shows a 8.6fold higher catalytic efficiency than Mg2+) [Ishido 2011]; Mn2+ (activates, Mn2+ shows a 8.6fold higher catalytic efficiency than Mg2+) [Ishido 2011]; NaCl (activates best at 50 mM) [Ishido 2011]
KM in Danio rerio: 0.00132 mM for dTTP (pH 8.8, 30°C, recombinant enzyme, in presence of Mn2+) [Ishido 2011]; 0.01469 mM for dTTP (pH 8.8, 30°C, recombinant enzyme, in presence of Mg2+) [Ishido 2011]
kcat in Danio rerio: 0.0096 s-1 for dTTP (pH 8.8, 30°C, recombinant enzyme, in presence of Mn2+) [Ishido 2011]; 0.0123 s-1 for dTTP (pH 8.8, 30°C, recombinant enzyme, in presence of Mg2+) [Ishido 2011]
kcat/KM in Danio rerio: 0.83 mM-1 s-1 for dTTP (pH 8.8, 30°C, recombinant enzyme, in presence of Mg2+) [Ishido 2011]; 7.16 mM-1 s-1 for dTTP (pH 8.8, 30°C, recombinant enzyme, in presence of Mn2+) [Ishido 2011]
Function in Danio rerio: evolution (compared to mammalian pol betas, the Danio rerio enzyme contains a P63D amino acid substitution. This substitution lies in a hairpin sequence within an 8-kDa domain, likely to be important in DNA binding) [Ishido 2011]
pH optimum in Danio rerio: 9 [Ishido 2011]
Temperature optimum in Danio rerio: 30 °C [Ishido 2011]
Cloning in Danio rerio: pol beta in vitro/in vivo dual expression using plasmid pIVEX, overexpression in Escherichia coli strain BL21(DE3), strain BL21(DE3)pLysS, and strain KRX, and in vitro as a C-terminal His-tagged protein. Pol beta expressed in vitro is subject to proteolysis, therefore, bacterial overexpression is used to produce the protein for kinetic analyses. KRX cells are preferred because of their reduced propensity for leaky expression of pol beta [Ishido 2011]
Names used in Danio rerio: DNA polymerase beta [Ishido 2011]; pol beta [Ishido 2011]

Protein in Xenopus laevis: 5 cellular DNA template-dependent DNA polymerases are encoded by distinct genes: polymerase alpha, i.e. pol I, polymerase beta, only in vertebrates, polymerase gamma, required for mitochondrial DNA replication but encoded in the nucleus, polymerase delta, enzymes in mammalian cell contain tightly associated 3'-5'-exonuclease activities, 2 forms: proliferating cell nuclear antigen-dependent and a proliferating cell nuclear antigen-independent, also called DNA polymerase delta II, now named DNA polymerase epsilon, polymerase epsilon, tightly associated 3'-5'-exonuclease activity, formerly named DNA polymerase delta II [Wang 1991]
Reaction and mechanism in Xenopus laevis: a 2'-deoxyribonucleoside 5'-triphosphate + DNAn = diphosphate + DNAn+1 (mechanism) [Wang 1991]
Natural substrates and products in Xenopus laevis: deoxynucleoside triphosphate + DNAn -> diphosphate + DNAn+1 (overview: physiological roles in replication and in DNA repair synthesis) [Wang 1991]; deoxynucleoside triphosphate + DNAn -> diphosphate + DNAn+1 (DNA polymerase gamma: required for mitochondrial DNA replication but encoded in the nucleus) [Wang 1991]
Substrates and products in Xenopus laevis: deoxynucleoside triphosphate + DNAn -> diphosphate + DNAn+1 (DNA substrate: gapped duplex or single-stranded 5'-ends smaller than 100 nucleotides, pol I, pol II and pol III) [Wang 1991]
Activators (+) in Xenopus laevis: proliferating cell nuclear antigen (PCNA, specific auxiliary factor stimulating DNA polymerase delta) [Wang 1991]; Replication factor A (RF-A, multisubunit single-stranded DNA-binding protein, functions as an auxiliary protein for both polymerases alpha and delta, required for initiation and elongation stages of in vitro SV40 DNA replication) [Wang 1991]; Replication factor C (RF-C, multisubunit protein complex with primer/template binding and DNA-dependent ATPase activity, has a profound effect on leading-strand DNA synthesis) [Wang 1991]
Inhibitors (-) in Xenopus laevis: 2-(p-n-Butylanilino)-2'-deoxyadenosine 5'-triphosphate (DNA polymerase alpha) [Wang 1991]; aphidicolin (DNA polymerase alpha; DNA polymerase delta; DNA polymerase epsilon) [Wang 1991]; Carbonyldiphosphonate (DNA polymerase delta; no inhibition of polymerase alpha) [Wang 1991]; Dideoxynucleoside 5'-triphosphate (DNA polymerase beta) [Wang 1991]; no inhibition by dideoxynucleoside 5'-triphosphate; no inhibition of DNA polymerase beta and gamma by aphidicolin; no inhibition of DNA polymerase beta by N-ethylmaleimide; no inhibition of DNA polymerase beta, gamma, delta, epsilon by 2-(p-n-butylanilino)-2'-deoxyadenosine 5'-triphosphate; no inhibition of polymerase alpha and delta by dideoxynucleoside 5'-triphosphate [Wang 1991]; N-ethylmaleimide (DNA polymerase alpha, gamma, delta) [Wang 1991]
Subunits in Xenopus laevis: monomer (1 * 140000, DNA polymerase gamma) [Wang 1991]; monomer (1 * 40000, DNA polymerase beta) [Wang 1991]
Molecular weight in Xenopus laevis: 40000 Da (vertebrates, DNA polymerase beta) [Wang 1991]; 140000 Da (DNA polymerase gamma) [Wang 1991]

Protein in Vigna radiata: studied in [Roy 2008]
Substrates and products in Vigna radiata: deoxynucleoside triphosphate + DNAn -> diphosphate + DNAn+1 [Roy 2008]; the enzyme is unable to use single stranded DNA or double stranded blunt end DNA [Roy 2008]
Metals and ions in Vigna radiata: K+ (optimal processivity at 100-150 mM) [Roy 2008]; Mg2+ (optimal processivity at 6 mM, no synthesis is observed in the absence of Mg2+) [Roy 2008]; Mn2+ [Roy 2008]
Activators (+) in Vigna radiata: ATP (considerable enhancement in processivity at 1 mM ATP) [Roy 2008]; spermidine (considerable enhancement in processivity at 2-4 mM spermidine) [Roy 2008]
Inhibitors (-) in Vigna radiata: ddTTP (processivity is strongly inhibited in the presence of 0.01 and 0.02 mM ddTTP) [Roy 2008]; Mg2+ (Mg2+ concentrations beyond 6 mM are inhibitory in activity assay) [Roy 2008]
Source tissue in Vigna radiata: leaf [Roy 2008]; seedling (active in both meristematic and meiotic tissues) [Roy 2008]
Molecular weight in Vigna radiata: 62000 Da (SDS-PAGE) [Roy 2008]
pH optimum in Vigna radiata: 7.5 [Roy 2008]
Temperature optimum in Vigna radiata: 37 °C [Roy 2008]
Thermal stability in Vigna radiata: 48 °C (activity is almost completely lost above 48°C) [Roy 2008]
Names used in Vigna radiata: ddNTP-sensitive DNA polymerase [Roy 2008]; DNA pol [Roy 2008]

Protein in Hepatitis B virus: P (P03156) [Wei 1996]; studied in [Kim 1999]
Natural substrates and products in Hepatitis B virus: deoxynucleoside triphosphate + DNAn -> diphosphate + DNAn+1 [Wei 1996, Kim 1999]
Substrates and products in Hepatitis B virus: deoxynucleoside triphosphate + DNAn -> diphosphate + DNAn+1 (RNase H domain degrades RNA component of RNA-DNA hybrids) [Wei 1996]
Metals and ions in Hepatitis B virus: Mg2+ (enzyme prefers Mg2+ over Mn2+) [Wei 1996]; Mn2+ (enzyme prefers Mg2+ over Mn2+) [Wei 1996]
Inhibitors (-) in Hepatitis B virus: KCl (inhibition above 20 mM) [Wei 1996]
Molecular weight in Hepatitis B virus: 19960 Da (calculated from amino acid composition, RNase H domain) [Wei 1996]; 20000 Da (RNase H domain, SDS-PAGE) [Wei 1996]
pH optimum in Hepatitis B virus: 8-8.5 [Wei 1996]
Thermal stability in Hepatitis B virus: 60 °C (stable for 10 min, RNase H activity) [Wei 1996]; 100 °C (no RNase H activity after 10 min) [Wei 1996]
Oxidation stability in Hepatitis B virus: sensitive to oxidation, enzyme can be stabilized by addition of dithiothreitol or 2-mercaptoethanol [Wei 1996]
Cloning in Hepatitis B virus: RNase H domain [Wei 1996]; wild-type enzyme and mutants with N-or C-terminal deletions or deletions of domains [Kim 1999]
Purification in Hepatitis B virus: RNase H domain [Wei 1996]; wild-type enzyme and mutants with N-or C-terminal deletions or deletions of domains [Kim 1999]

Protein in Mesocentrotus franciscanus: sea urchin [Fansler 1974]
Natural substrates and products in Mesocentrotus franciscanus: deoxynucleoside triphosphate + DNAn -> diphosphate + DNAn+1 [Fansler 1974]
Substrates and products in Mesocentrotus franciscanus: deoxynucleoside triphosphate + DNAn -> diphosphate + DNAn+1 (template specificity) [Fansler 1974]
Metals and ions in Mesocentrotus franciscanus: Mg2+ (divalent cation required, Mg2+ or Mn2+) [Fansler 1974]; Mg2+ (stimulates at 9 mM) [Fansler 1974]; Mn2+ (stimulates at 0.5 mM, about a third the maximal activity with Mg2+) [Fansler 1974]; Mn2+ (divalent cation required, Mn2+ or Mg2+) [Fansler 1974]; Zn2+ (10-13% of the activity with Mg2+, optimal concentration: 0.3-0.5 mM) [Fansler 1974]
Inhibitors (-) in Mesocentrotus franciscanus: 1,10-phenanthroline [Fansler 1974]; ethanol (3%, 50% inhibition) [Fansler 1974]; Sodium dodecyl sulfate [Fansler 1974]
Specific activity in Mesocentrotus franciscanus: 0.027 µmol/min/mg [Fansler 1974]
Source tissue in Mesocentrotus franciscanus: embryo [Fansler 1974]
Molecular weight in Mesocentrotus franciscanus: 150000-168000 Da (gel filtration, glycerol gradient centrifugation) [Fansler 1974]
pH optimum in Mesocentrotus franciscanus: 7.8-8.2 [Fansler 1974]
Stability in Mesocentrotus franciscanus: sucrose, dextrose and glycerol stabilize [Fansler 1974]
Storage in Mesocentrotus franciscanus: -70°C, 20% glycerol, 20 mM postassium phosphate, 4 mM reduced glutathione, 1 mM EDTA, stable for 6 years [Fansler 1974]

Protein in Arabidopsis thaliana: POLD1 (Q9LVN7) [Schuermann 2009]; studied in [Yin 2009, Kunz 2008]
Substrates and products in Arabidopsis thaliana: deoxynucleoside triphosphate + DNAn -> diphosphate + DNAn+1 [Schuermann 2009, Yin 2009]
Activators (+) in Arabidopsis thaliana: proliferating cell nuclear antigen (interaction with monoubiquitylated proliferating cell nuclear antigen is necessary for biological activity and is required for translesion synthesis past UV photoproducts by Poleta) [Kunz 2008]
Function in Arabidopsis thaliana: malfunction (abo4 mutants show early flowering and reduced expression of flowering locus C and increased expression of flowering locus T with changing histone H3 modifications) [Yin 2009]; physiological function (ABO4/POL2a/TIL1 is involved in DNA repair) [Yin 2009]; physiological function (DNA polymerase eta confers UV resistance by catalyzing translesion synthesis past UV photoproducts) [Kunz 2008]
Expression in Arabidopsis thaliana: down-regulated (the downregulation of the POLdelta1 transcripts do not require an induction by alcohol) [Schuermann 2009]
Variants in Arabidopsis thaliana: G534R (abscisic acid overly sensitive mutant, also hypersensitive to methyl methanesulfonate and UV-B light) [Yin 2009]; null mutations in Arabidopsis POL2a are embryonic lethal [Yin 2009]
Names used in Arabidopsis thaliana: DNA polymerase delta [Schuermann 2009]; POLdelta1 (catalytic subunit of the DNA polymerase delta) [Schuermann 2009]; ABO4/POL2a/TIL1 [Yin 2009]; DNA polymerase epsilon [Yin 2009]; POL2a (catalytic subunit of DNA polymerase epsilon) [Yin 2009]; DNA polymerase eta [Kunz 2008]; Poleta [Kunz 2008]

Protein in Mycolicibacterium smegmatis: dinB (A0QR77) (two family Y DNA polymerases Rv1537 and Rv3056) [Sharma 2011]; polA (A0QYZ2) [Ghosh 2020]
Natural substrates and products in Mycolicibacterium smegmatis: a 2'-deoxyribonucleoside 5'-triphosphate + DNAn -> diphosphate + DNAn+1 [Ghosh 2020]
Substrates and products in Mycolicibacterium smegmatis: a 2'-deoxyribonucleoside 5'-triphosphate + DNAn -> diphosphate + DNAn+1 (Pol1 has flap endonuclease activity on the flap RNA strand of an RNA:DNA hybrid duplex as well as reverse transcriptase activity on a DNA-primed RNA template) [Ghosh 2020]
Function in Mycolicibacterium smegmatis: physiological function (error-prone DNA polymerases belonging to the Y-family in mycobacteria do not participate in adaptive mutagenesis, in contrast to the representatives of theis faamily in other prokaryotes. Escherichia coli gene dinB homologues in mycobacteria code for nonfunctional molecules that are devoid of enzyme activity) [Sharma 2011]
Expression in Mycolicibacterium smegmatis: the expression of Rv1537 and Rv3056 is not upregulated under conditions of stress [Sharma 2011]
Subunits in Mycolicibacterium smegmatis: x * 39146, purified recombinant detagged enzyme, mass spectrometry [Sharma 2011]
Molecular weight in Mycolicibacterium smegmatis: 39146 Da (x * 39146, purified recombinant detagged enzyme, mass spectrometry) [Sharma 2011]
Crystal structure in Mycolicibacterium smegmatis: purified native and selenomethionine-labeled MsDpo4, hanging drop vapour diffusion method, 1 mM protein is mmixed with 2.4 M NaCl, and 0.1 M sodium/potassium phosphate, pH 6.4, 72 h, 25°C, optimization of crystallization and cryoprotection method, X-ray diffraction structure determination and analysis at 26 A resolution, molecular replacement [Sharma 2011]; sitting drop vapor diffusion, crystal structures of the POL domain, as apoenzyme and as ternary complex with 3'-dideoxy-terminated DNA primer-template and dNTP [Ghosh 2020]
Cloning in Mycolicibacterium smegmatis: Rv1537 and Rv3056, expression of GST-tagged MsDpo4 in Escherichia coli strain C41(DE3) [Sharma 2011]
Purification in Mycolicibacterium smegmatis: GST-tagged MsDpo4 from Escherichia coli strain C41(DE3) by glutathione affinity chromatography, the tag is cleaved off [Sharma 2011]
Names used in Mycolicibacterium smegmatis: DNA polymerase IV [Sharma 2011]; MsDpo4 [Sharma 2011]; Rv1537 [Sharma 2011]; Rv3056 [Sharma 2011]; POL1 [Ghosh 2020]

Protein in Cenarchaeum symbiosum: Q7LYT8 [Schleper 1997]
Substrates and products in Cenarchaeum symbiosum: deoxynucleoside triphosphate + DNAn -> diphosphate + DNAn+1 (the enzyme exhibits its highest specific activity with gapped-duplex (activated) calf thymus DNA as the substrate, less activity with double-stranded salmon sperm DNA or heat-denatured double-stranded salmon sperm DNA) [Schleper 1997]; single-strand-dependent and double-strand-dependent 3'-5' exonuclease activity and marginal 5'-3' exonuclease activity [Schleper 1997]
Metals and ions in Cenarchaeum symbiosum: KCl (optimum salt concentration is either 50 mM KCl or 75 mM NaCl) [Schleper 1997]; Mg2+ (divalent cation required. Maximum activity is observed with 6 mM MgCl2, whereas about 50% activity is obtained with MnCl2 at its optimal concentration of 6 mM) [Schleper 1997]; Mn2+ (divalent cation required. Maximum activity is observed with 6 mM MgCl2, whereas about 50% activity is obtained with MnCl2 at its optimal concentration of 6 mM) [Schleper 1997]; NaCl (optimum salt concentration is either 50 mM KCl or 75 mM NaCl) [Schleper 1997]
Inhibitors (-) in Cenarchaeum symbiosum: KCl (150 mM, 90% inhibition) [Schleper 1997]
pH optimum in Cenarchaeum symbiosum: 8 (Tris-HCl buffer) [Schleper 1997]
Temperature optimum in Cenarchaeum symbiosum: 38 °C (activity on primed single-stranded DNA) [Schleper 1997]; 42 °C (activity with activated calf thymus DNA) [Schleper 1997]
Temperature range in Cenarchaeum symbiosum: 27-55 °C (27°C: about 50% of maximal activity, 55°C: about 35% of maximal activity, activity with activated calf thymus DNA) [Schleper 1997]
Thermal stability in Cenarchaeum symbiosum: 40 °C (rapidly inactivated at temperatures higher than 40°C) [Schleper 1997]; 42 °C (20 min, about 50% loss of activity) [Schleper 1997]; 46 °C (10 min, about 50% loss of activity) [Schleper 1997]; 52 °C (2.5 min, 50% loss of activity) [Schleper 1997]
Cloning in Cenarchaeum symbiosum: expressed in Escherichia coli with affinity tags [Schleper 1997]

Protein in Chenopodium album: studied in [Meißner 1993]
Natural substrates and products in Chenopodium album: deoxynucleoside triphosphate + DNAn -> diphosphate + DNAn+1 [Meißner 1993]
Substrates and products in Chenopodium album: deoxynucleoside triphosphate + DNAn -> diphosphate + DNAn+1 (exonuclease 3'--5' activity) [Meißner 1993]
Metals and ions in Chenopodium album: K+ (stimulates at 125 mM, inhibition at higher concentrations) [Meißner 1993]; Mg2+ (optimal concentration: 10 mM) [Meißner 1993]; Mg2+ (divalent cation required, Mg2+ or Mn2+) [Meißner 1993]; Mn2+ (divalent cation required, Mn2+ or Mg2+) [Meißner 1993]
Inhibitors (-) in Chenopodium album: 2',3'-dideoxythymidine 5'-triphosphate [Meißner 1993]; K+ (optimum concentration 125 mM, inhibition at higher concentration) [Meißner 1993]; no inhibition by aphidicolin; no inhibition by ara-CTP [Meißner 1993]; N-ethylmaleimide (inhibition at 1 mM) [Meißner 1993]; phosphate (strong inhibitor) [Meißner 1993]
Specific activity in Chenopodium album: 0.523 µmol/min/mg [Meißner 1993]
Localisation in Chenopodium album: mitochondrion [Meißner 1993]
Molecular weight in Chenopodium album: 80000-90000 Da (glycerol density gradient sedimentation) [Meißner 1993]
Purification in Chenopodium album: gamma-like DNA polymerase [Meißner 1993]

Protein in Thermococcus thioreducens: A3L14_01995 (A0SXL5) (strain ATCC BAA-394, DSM 14981) [Marsic 2008]
Substrates and products in Thermococcus thioreducens: deoxynucleoside triphosphate + DNAn -> diphosphate + DNAn+1 [Marsic 2008]; dNTP + DNAn -> diphosphate + DNAn+1 [Marsic 2008]
Metals and ions in Thermococcus thioreducens: K+ (over 80% of maximal activity is obtained with KCl concentrations of 50-80 mM, with a maximum at 60 mM) [Marsic 2008]; Mg2+ (no activity is detected in the absence of magnesium, activity is maximal between 1.5 and 3.0 mM MgCl2) [Marsic 2008]
KM in Thermococcus thioreducens: 0.00000066 mM for DNAn [Marsic 2008]; 0.0105 mM for dNTP [Marsic 2008]
Molecular weight in Thermococcus thioreducens: 89980 Da (mature form of PolB, calculated from amino acid sequence) [Marsic 2008]
pH range in Thermococcus thioreducens: 6.5-9 (more than 80% of maximal activity is obtained between pH 7.8 and 9.0, at 25°C, which corresponds to pH 6.5-7.7 at 72°C when Tris is used as a buffer) [Marsic 2008]
Temperature optimum in Thermococcus thioreducens: 72-76 °C (maximal DNA polymerase activity is observed between 72 and 76°C, above which activity decreases abruptly) [Marsic 2008]
Thermal stability in Thermococcus thioreducens: 95 °C (apparent half-life of 22 h at 95°C with no detectable change during the first 20 h of incubation) [Marsic 2008]
Stability in Thermococcus thioreducens: the enzyme is 20% less active in HEPES and MOPS and 50% less active in phosphate buffer at concentrations of 10 mM, in all cases activity decreases with increased buffer concentration [Marsic 2008]
Cloning in Thermococcus thioreducens: expressed in Escherichia coli BL21(DE3) cells [Marsic 2008]
Purification in Thermococcus thioreducens: HiTrap heparin column chromatography, HiTrap Q column chromatography, and Sephacryl S-200 gel filtration [Marsic 2008]
Names used in Thermococcus thioreducens: DNA polymerase [Marsic 2008]; PolB [Marsic 2008]

Protein in Thermococcus marinus: C7AIP4 (strain DSM 15227) [Bae 2009a, Bae 2009b]
Natural substrates and products in Thermococcus marinus: the DNA polymerase gene of Thermococcus marinus contains an intein inserted at the pol-b site [Bae 2009b]
Substrates and products in Thermococcus marinus: deoxynucleoside triphosphate + DNAn -> diphosphate + DNAn+1 [Bae 2009a, Bae 2009b]
Metals and ions in Thermococcus marinus: Mg2+ (highly dependent on MgCl2 in the range of 0-20 mM with maximal activity at 14 mM MgCl2 and no detectable activity in the absence of MgCl2) [Bae 2009a]
Function in Thermococcus marinus: physiological function (the presence of 5'->3' exonuclease activity in DNA polymerase can replace mismatched base pairs with the correct nucleotide, DNA polymerase possesses 3'->5' exonuclease activity) [Bae 2009a]
Molecular weight in Thermococcus marinus: 90000 Da (about 90000 Da, mature DNA polymerase, SDS-PAGE) [Bae 2009a]; 152400 Da (about 90000 Da, DNA polymerase precursor form, estimated from amino acid sequence) [Bae 2009a]; 90000 Da (mature DNA polymerase, SDS-PAGE) [Bae 2009b]; 152000 Da (precursor form of DNA polymerase containing 62 kDa intein, SDS-PAGE) [Bae 2009b]
pH optimum in Thermococcus marinus: 7 (in Tris-HCl buffer) [Bae 2009a]
Temperature optimum in Thermococcus marinus: 75 °C [Bae 2009a]
Thermal stability in Thermococcus marinus: 94-99 °C (the half life of the enzyme is about 2 h at 94°C and 45 min at 99°C) [Bae 2009a]
Cloning in Thermococcus marinus: expressed in Escherichia coli Rosetta(DE3) cells [Bae 2009a, Bae 2009b]
Purification in Thermococcus marinus: HiTrap heparin column chromatography, gel filtration [Bae 2009a, Bae 2009b]
Names used in Thermococcus marinus: DNA polymerase [Bae 2009a, Bae 2009b]; Pol I [Bae 2009a]

Protein in Tequintavirus T5: Escherichia coli infected with [Lehman 1981b]
Natural substrates and products in Tequintavirus T5: deoxynucleoside triphosphate + DNAn -> diphosphate + DNAn+1 [Lehman 1981b]
Substrates and products in Tequintavirus T5: deoxynucleoside triphosphate + DNAn -> diphosphate + DNAn+1 (exonuclease 3'--5' and 5'--3' activity activity, phage T5-induced DNA polymerase) [Lehman 1981b]; deoxynucleoside triphosphate + DNAn -> diphosphate + DNAn+1 (phage T5-induced DNA polymerase) [Lehman 1981b]; deoxynucleoside triphosphate + DNAn -> diphosphate + DNAn+1 (catalyzes DNA-template-directed extension of the 3'-end of a DNA strand by one nucleotide at a time, cannot initiate a chain de novo, requires a primer which may be DNA or RNA) [Lehman 1981b]
Metals and ions in Tequintavirus T5: Mg2+ (divalent cation required, Mg2+ or Mn2+) [Lehman 1981b]; Mn2+ (divalent cation required, Mn2+ or Mg2+) [Lehman 1981b]; Na+ (0.2 M, stimulates phage T5-induced enzyme) [Lehman 1981b]; NH4+ (0.2 M, stimulates phage T5-induced enzyme) [Lehman 1981b]
Activators (+) in Tequintavirus T5: thiol (required) [Lehman 1981b]
Inhibitors (-) in Tequintavirus T5: N-ethylmaleimide (great sensitivity of phage-induced enzyme, relative insensitivity of pol I) [Lehman 1981b]
Subunits in Tequintavirus T5: monomer (1 * 96000) [Lehman 1981b]
Molecular weight in Tequintavirus T5: 96000 Da (equilibrium sedimentation) [Lehman 1981b]
pH optimum in Tequintavirus T5: 8.5-9 [Lehman 1981b]
Purification in Tequintavirus T5: Escherichia coli infected with [Lehman 1981b]

Protein in Ruellia sp.: petunia, Mitchell [Spampinato 1994]
Natural substrates and products in Ruellia sp.: deoxynucleoside triphosphate + DNAn -> diphosphate + DNAn+1 [Spampinato 1994]
Metals and ions in Ruellia sp.: K+ (stimulates) [Spampinato 1994]; Mg2+ (required) [Spampinato 1994]
Inhibitors (-) in Ruellia sp.: 2',3'-dideoxythymidine 5'-triphosphate [Spampinato 1994]; alpha-Amanitin (88% inhibition at 0.2 mg/ml) [Spampinato 1994]; aphidicolin [Spampinato 1994]; Dideoxythymidine triphosphate [Spampinato 1994]; ethanol (21% inhibition at 10%) [Spampinato 1994]; flavonoids (substitution of hydroxyl groups with glycosides) [Spampinato 1994]; N-ethylmaleimide (59% inhibition at 1 mM) [Spampinato 1994]
Localisation in Ruellia sp.: chloroplast [Spampinato 1994]
Source tissue in Ruellia sp.: leaf [Spampinato 1994]
Subunits in Ruellia sp.: x * 75000, SDS-PAGE [Spampinato 1994]
Molecular weight in Ruellia sp.: 75000 Da (SDS-PAGE) [Spampinato 1994]

References:
[Wei 1996] Wei, X.; Peterson, D.L. Expression, purification and characterization of an active RNase H domain of the Hepatitis B viral polymerase (1996), J. Biol. Chem., 271, 32617-32622.
[Wang 1991] Wang, T.S.F. Eukaryotic DNA polymerases (1991), Annu. Rev. Biochem., 60, 513-552.
[Lehman 1981b] Lehman, R. T-phage polymerases (1981), The Enzymes,3rd Ed. (Boyer,P. D. ,ed. ), 14, 51-65.
[Weissbach 1981] Weissbach, A. Cellular and viral-induced eukaryotic polymerases (1981), The Enzymes,3rd Ed. (Boyer,P. D. ,ed. ), 14, 67-86.
[Fansler 1974] Fansler, B.S.; Loeb, L.A. Sea urchin nuclear DNA polymerase (1974), Methods Enzymol., 29, 53-70.
[Spampinato 1994] Spampinato, C.P.; Pairoba, C.F.; Colombo, S.L.; Benediktsson, I.; Andreo, C.S. Properties of DNA polymerase from petunia "Mitchell" chloroplasts. Inhibitory effects of flavonoids (1994), Biosci. Biotechnol. Biochem., 58, 822-825.
[McDonald 1994] McDonald, W.F.; Traktman, P. Overexpression and purification of the vaccinia virus DNA polymerase (1994), Protein Expr. Purif., 5, 409-421.
[Meißner 1993] Meißner, K.; Heinhorst, S.; Cannon, G.C.; Börner, T. Purification and characterization of a gamma-like DNA polymerase from Chenopodium album L (1993), Nucleic Acids Res., 21, 4893-4899.
[Kim 1999] Kim, Y.; Hong, Y.B.; Jung, G. Hepatitis B virus: DNA polymerase activity of deletion mutants (1999), Biochem. Mol. Biol. Int., 47, 301-308.
[Truniger 2002] Truniger, V.; Lazaro, J.M.; Esteban, F.J.; Blanco, L.; Salas, M. A positively charged residue of Phi29 DNA polymerase, highly conserved in DNA polymerases from families A and B, is involved in binding the incoming nucleotide (2002), Nucleic Acids Res., 30, 1483-1492.
[Truniger 1998] Truniger, V.; Lazaro, J.M.; Salas, M.; Blanco, L. phi29 DNA polymerase requires the N-terminal domain to bind terminal protein and DNA primer substrates (1998), J. Mol. Biol., 278, 741-755.
[Truniger 2004] Truniger, V.; Lazaro, J.M.; Salas, M. Two positively charged residues of phi29 DNA polymerase, conserved in protein-primed DNA polymerases, are involved in stabilisation of the incoming nucleotide (2004), J. Mol. Biol., 335, 481-494.
[Roy 2008] Roy, S.; Choudhury, S.R.; Sengupta, D.N. Analysis of processivity of mungbean dideoxynucleotide-sensitive DNA polymerase and detection of the activity and expression of the enzyme in the meristematic and meiotic tissues and following DNA damaging agent (2008), Arch. Biochem. Biophys., 475, 55-65.
[Marsic 2008] Marsic, D.; Flaman, J.M.; Ng, J.D. New DNA polymerase from the hyperthermophilic marine archaeon Thermococcus thioreducens (2008), Extremophiles, 12, 775-788.
[Bae 2009a] Bae, H.; Kim, K.P.; Lee, J.I.; Song, J.G.; Kil, E.J.; Kim, J.S.; Kwon, S.T. Characterization of DNA polymerase from the hyperthermophilic archaeon Thermococcus marinus and its application to PCR (2009), Extremophiles, 13, 657-667.
[Bae 2009b] Bae, H.; Kim, K.P.; Song, J.M.; Kim, J.H.; Yang, J.S.; Kwon, S.T. Characterization of intein homing endonuclease encoded in the DNA polymerase gene of Thermococcus marinus (2009), FEMS Microbiol. Lett., 297, 180-188.
[Salas 2008] Salas, M.; Blanco, L.; Lazaro, J.; de Vega, M. The bacteriophage phi29 DNA polymerase (2008), IUBMB Life, 60, 82-85.
[Magee 2009] Magee, W.C.; Shahhosseini, S.; Lin, Y.C.; Suresh, M.R.; Evans, D.H. Production and characterization of antibodies against vaccinia virus DNA polymerase (2009), J. Virol. Methods, 161, 44-51.
[Schuermann 2009] Schuermann, D.; Fritsch, O.; Lucht, J.M.; Hohn, B. Replication stress leads to genome instabilities in Arabidopsis DNA polymerase delta mutants (2009), Plant Cell, 21, 2700-2714.
[Yin 2009] Yin, H.; Zhang, X.; Liu, J.; Wang, Y.; He, J.; Yang, T.; Hong, X.; Yang, Q.; Gong, Z. Epigenetic regulation, somatic homologous recombination, and abscisic acid signaling are influenced by DNA polymerase epsilon mutation in Arabidopsis (2009), Plant Cell, 21, 386-402.
[Kunz 2008] Kunz, B.A. A role for PCNA2 in translesion synthesis by Arabidopsis thaliana DNA polymerase eta (2008), Plant Signal. Behav., 3, 897-898.
[Sharma 2011] Sharma, A.; Nair, D.T. Cloning, expression, purification, crystallization and preliminary crystallographic analysis of MsDpo4: a Y-family DNA polymerase from Mycobacterium smegmatis (2011), Acta Crystallogr. Sect. F, 67, 812-816.
[Ishido 2011] Ishido, T.; Yamazaki, N.; Ishikawa, M.; Hirano, K. Characterization of DNA polymerase beta from Danio rerio by overexpression in E. coli using the in vivo/in vitro compatible pIVEX plasmid (2011), Microb. Cell Fact., 10, 84.
[Schleper 1997] Schleper, C.; Swanson, R.V.; Mathur, E.J.; DeLong, E.F. Characterization of a DNA polymerase from the uncultivated psychrophilic archaeon Cenarchaeum symbiosum (1997), J. Bacteriol., 179, 7803-7811.
[Ghosh 2020] Ghosh, S.; Goldgur, Y.; Shuman, S. Mycobacterial DNA polymerase I activities and crystal structures of the POL domain as apoenzyme and in complex with a DNA primer-template and of the full-length FEN/EXO-POL enzyme (2020), Nucleic Acids Res., 48, 3165-3180 .